Pathway figure: IMT in the interplay between one-carbon and polyamine metabolisms, supporting DNA synthesis and rapid cancer cell proliferation
Paper: Targeting Cancer Translational Plasticity: IRES-Driven Metabolism and Survival Within the Tumor Microenvironment. Fabrizio Damiano, et al. Cancers (Basel). 2025 Sep;17(17). PMC12427270, F3
Possible Homo sapiens genes, matched automatically to the figure's text: MTR, SHMT1, ODC1

Caption: Role of IMT in the interplay between one-carbon and polyamine metabolisms, supporting DNA synthesis and rapid cancer cell proliferation. This figure provides a detailed representation of the interplay between one-carbon metabolism (including the folate and methionine cycles) and polyamine biosynthesis. These pathways are crucial for sustaining rapid cancer cell proliferation by enabling the enhanced synthesis of key biomolecules. They provide purine and pyrimidine nucleotides essential for DNA replication and gene transcription, and S-adenosylmethionine (SAM), the universal methyl donor required for epigenetic regulation, including chromatin remodeling. Additionally, they produce polyamines, which are fundamental for DNA stabilization and protection. Notably, key genes indicated in red (SHMT1, ODC1, MTR, and CAT-1) are regulated through IMT, a mechanism that allows for their efficient expression under the high-stress conditions prevalent in the TME
